# (D/LHex)2 (D/LHexNAc)1 (Cer)1
KEGG glycan G10222

[Properties]
- Mass: 527.5 (Cer)
- Composition: (D/LHex)2 (D/LHexNAc)1 (Cer)1

[Cross-references]
- CCSD
- GlyTouCan: G33177YW
- JCGGDB: JCGG-STR007816
